Signaling pathways regulating Raf and MAPK in CHO cells
Activation of B-Raf and Regulation of the Mitogen-activated Protein Kinase Pathway by the Go α chain. Valeria Antonelli, et al. Mol Biol Cell. 2000 Apr;11(4):1129-1142. PMC14836, F9

Model of signaling pathways regulating Raf and MAPK in CHO cells. The EGF receptor (EGFR) activates Ras and B-Raf, whereas the FGF receptor (FGFR) activates Ras, Raf-1, and A-Raf. Activated Gαo potentiates MAPK activation by Ras and EGFR but not FGFR. The G protein subunit stimulates the kinase activity of B-Raf by a Ras-independent and PKC- and PI3K-dependent mechanism, which is insufficient to promote MAPK activation. It is proposed that this mechanism can efficiently stimulate the MAPK pathway in the presence of a B-Raf-activating signal from Ras or the EGFR. The dopaminergic D2 receptor (D2R), which couples to both Gi and Go, appears to stimulate MAPK through Ras activation of Raf-1. This effect is presumably mediated by G protein βγ complexes and, possibly, Gαi subunits. Upon stimulation of this receptor, the Ras-independent and PKC- and PI3K-dependent activation of B-Raf induced by Gαo does not produce a MAPK response.

Text mining of the figure suggests these Homo sapiens genes: MAPK1, MAPK3, MAPK8, PIK3R5, GNAI3, GNAL, MAPK9, KRAS, PIK3R4, MAPK14, GNAT3, GNAS, MAPK10, GNAI2, MAPK11, PIK3R6, FGFR4, FGFRL1, MAPK13, HRAS, PRKCQ, PRKCG, GNA14, GNAO1, GNAQ, GNAT1, GNAI1, GNAZ, FGFR2, PRKD3, PRKCA, GNA11, PRKCZ, PRKCI, PIK3CD, GNAT2, BRAF, NRAS, GNA15, PIK3CB, MAPK12, PIK3R3, EGFR, PRKCD, PRKCB, PRKCH, PRKCE, FGFR1, PIK3CA, PIK3CG, FGFR3
